UBA1 (SGD:S000001693)
Organism: Saccharomyces cerevisiae S288C
Type: Gene Ontology causal activity model

Annotated activities:
- UBA1 acts in protein ubiquitination [PMID 1989885]
- UBA1 has ubiquitin activating enzyme activity [PMID 1989885]
Other statements:
- UBA1 (located in cytoplasm) [PMID 7629121]
- UBA1 (located in nucleus) [PMID 7629121]